Organism: Escherichia coli K-12
EC: 2.7.7.24
Copies in the complex: 4

## Reactions catalysed
Glucose 1-phosphate + Thymidine 5'-triphosphate + Hydrogen Ion => Pyrophosphate + dTDP-D-glucose
Glucose 1-phosphate + Thymidine 5'-triphosphate + Hydrogen Ion => Pyrophosphate + TDP-Glucose

## Function
Catalyzes the formation of dTDP-glucose, from dTTP and glucose 1-phosphate, as well as its pyrophosphorolysis.

Enzyme or complex: dTDP-glucose pyrophosphorylase 2 (Glucose-1-phosphate thymidylyltransferase 2, rffH, UniProt P61887)